Category: Flagellum axoneme
Organism: Homo sapiens
Source: UniProt location, location

Members (101):
BBOF1, BRWD1, CCDC146, CCDC65, CFAP107, CFAP126, CFAP141, CFAP144, CFAP161, CFAP20, CFAP210, CFAP276, CFAP43, CFAP44, CFAP45, CFAP52, CFAP53, CFAP61, CFAP68, CFAP74, CFAP77, CFAP90, CFAP95, CIMAP1A, CIMIP2A, CIMIP2B, CIMIP2C, CIMIP3, DAW1, DNAH17, DNAH2, DNAH8, DNAI4, DRC1, DRC12, DRC3, DRC7, DUSP21, DUSP3, DYDC1, EFCAB2, EFCAB6, EFHB, EFHC1, EFHC2, ENKUR, FBXL13, GAS8, IQCA1, IQCD
IQCG, IQUB, KIF9, LRRC23, MNS1, NME5, NME7, PACRG, PIERCE1, PIERCE2, RIBC1, RIBC2, RPGR, RSPH1, RSPH14, RSPH3, RSPH6A, RSPH9, SAXO1, SAXO4, SPACA9, SPAG16, SPAG17, SPAG4, SPAG8, SPMIP10, SPMIP11, SPMIP4, SPMIP5, SPMIP6, SPMIP8, SPMIP9, SSNA1, SSX1, TCTE1, TEKT1, TEKT2, TEKT3, TEKT4, TEKT5, TEKTIP1, TEKTL1, TPGS1, TSSK6, TTC29, TTLL3, TTLL8, TTLL9, TUBA1A, TUBB4B
USP26